mmu-miR-3106-5p
Mus musculus, miRTarBase

Content: experimentally tested microRNA to target interactions; genes are those of the organism named

Weak evidence from HITS-CLIP, PMID 21258322 (49):
- Eif4g2 (eukaryotic translation initiation factor 4, gamma 2)
- Mrpl35 (mitochondrial ribosomal protein L35)
- Psmb11 (proteasome (prosome, macropain) subunit, beta type, 11)
- T2 (brachyury 2)
- Snhg11 (small nucleolar RNA host gene 11)
- Birc5 (baculoviral IAP repeat-containing 5)
- Cd300a (CD300A molecule)
- Homez (homeodomain leucine zipper-encoding gene)
- Saysd1 (SAYSVFN motif domain containing 1)
- Zfp799 (zinc finger protein 799)
- Armc2 (armadillo repeat containing 2)
- Vav1 (vav guanine nucleotide exchange factor 1)
- Matcap1 (microtubule associated tyrosine carboxypeptidase 1)
- Gpalpp1 (GPALPP motifs containing 1)
- Tnfsf10 (tumor necrosis factor (ligand) superfamily, member 10)
- Mylip (myosin regulatory light chain interacting protein)
- Padi2 (peptidyl arginine deiminase, type II)
- Sumf2 (sulfatase modifying factor 2)
- Klhdc9 (kelch domain containing 9)
- Dph7 (diphthamine biosynethesis 7)
- Tmem278 (transmembrane protein 278)
- Actr10 (ARP10 actin-related protein 10)
- Pnoc (prepronociceptin)
- Tmem69 (transmembrane protein 69)
- H2-T24 (histocompatibility 2, T region locus 24)
- Cyld (CYLD lysine 63 deubiquitinase)
- Trmt10a (tRNA methyltransferase 10A)
- Xpo7 (exportin 7)
- Zfp933 (zinc finger protein 933)
- Commd7 (COMM domain containing 7)
- Sfxn4 (sideroflexin 4)
- B4galnt2 (beta-1,4-N-acetyl-galactosaminyl transferase 2)
- Tyr (tyrosinase)
- Smim17 (small integral membrane protein 17)
- Slc35d2 (solute carrier family 35, member D2)
- Neu3 (neuraminidase 3)
- Pigv (phosphatidylinositol glycan anchor biosynthesis, class V)
- Lrrc39 (leucine rich repeat containing 39)
- Ccdc85b (coiled-coil domain containing 85B)
- Nsrp1 (nuclear speckle regulatory protein 1)
- Gm5113 (predicted gene 5113)
- Chrna1 (cholinergic receptor nicotinic alpha 1 subunit)
- Ly6g6d (lymphocyte antigen 6 family member G6D)
- Itsn1 (intersectin 1 (SH3 domain protein 1A))
- Ggps1 (geranylgeranyl diphosphate synthase 1)
- Sgo2a (shugoshin 2A)
- Gas2l3 (growth arrest-specific 2 like 3)
- Ikbkg (inhibitor of kappaB kinase gamma)
- Sec23ip (Sec23 interacting protein)

Weak evidence from HITS-CLIP, PMID 23142080 (3):
B3gnt5 Frem3 Pomk

Weak evidence from HITS-CLIP, PMID 25083871 (4):
Tpmt, Zfp113, Slc9d1, Fam161b
